MNXR175393: D-threo-aldose 1-dehydrogenase

Reaction: NADH + CPD-8549 = CPD-8548 + NAD(+)
Not balanced or not checked.
EC numbers: 1.1.1.122 (D-threo-aldose 1-dehydrogenase)

The same reaction in each source database:
- ModelSEED rxn19382 (D-threo-aldose 1-dehydrogenase; (2S,3R)-aldose dehydrogenase; D-THREO-ALDOSE-1-DEHYDROGENASE-RXN.c; D-threo-aldose:NAD+ 1-oxidoreductase; L-fucose (D-arabinose) dehydrogenase; L-fucose dehydrogenase; dehydrogenase, L-fucose): NAD + CPD-8548 = NADH + H+ + CPD-8549
- ModelSEED rxn27776 (D-threo-aldose 1-dehydrogenase; (2S,3R)-aldose dehydrogenase; D-THREO-ALDOSE-1-DEHYDROGENASE-RXN.m; D-threo-aldose:NAD+ 1-oxidoreductase; L-fucose (D-arabinose) dehydrogenase; L-fucose dehydrogenase; dehydrogenase, L-fucose): NAD + CPD-8548 = NADH + H+ + CPD-8549
